Soluble Factor from Oral Cancer Cell Lines Inhibits InterferonG Production by OK-432 via the CD40/CD40 Ligand Pathway
The Soluble Factor from Oral Cancer Cell Lines Inhibits Interferon-γ Production by OK-432 via the CD40/CD40 Ligand Pathway. Go Ohe, et al. Cancers (Basel). 2021 Jul;13(13):3301. PMC8269085, F8

A schematic model of OK-432-induced IFN-γ production via the CD40-IL-12 axis in PBMCs (A) and its inhibition by CM derived from oral cancer cells (B). OK-432 upregulates CD40 and CD40L expression. Binding of CD40 on antigen-presenting cells and CD40L on activated T cells may induce the expression of IL-12p40, which associates with IL-12p35 to produce IL-12. Secreted IL-12 may induce the production of IFN-γ, and then promotes T cell differentiation and activation. CM including uncertain soluble factor(s) suppresses the CD40/CD40L–IL-12 axis.
